Molybdopterin biosynthesis in Burkholderia ambifaria (strain MC40-6)

Class: Cofactor biosynthesis

Member: Cyclic pyranopterin monophosphate synthase, gene moaC (BamMC406_2558), UniProt B1YVX4, EC 4.6.1.17
  (8S)-3',8-cyclo-7,8-dihydroguanosine 5'-triphosphate = cyclic pyranopterin phosphate + diphosphate [RHEA:49580]
  Function: Catalyzes the conversion of (8S)-3',8-cyclo-7,8-dihydroguanosine 5'-triphosphate to cyclic pyranopterin monophosphate (cPMP).
  Evidence for the pathway: by sequence model
